ITGB2: innate immunity interactions
Curated in InnateDB. Organism: Homo sapiens.

COPS5 physically interacts with ITGB2 (physical interaction). pull down, PMID 10766246; two hybrid, PMID 10766246
Complex of 3 interactors (physical association). anti bait coimmunoprecipitation, B cell, B-lymphoblastoid cell line, PMID 9442085
Complex of 3 interactors (physical association). enzyme linked immunosorbent assay, PMID 12208882
Complex of 3 interactors (physical association). enzyme linked immunosorbent assay, PMID 16985175
Complex of 3 interactors (physical association; ITGAM dna). anti bait coimmunoprecipitation, monocyte, peripheral blood, PMID 18083624
Complex of 3 interactors (physical association; ITGAM dna). enzyme linked immunosorbent assay, PMID 12208882
Complex of 3 interactors (physical association; ITGAM dna). enzyme linked immunosorbent assay, PMID 16985175
ITGB2 interacts with C3 (physical association). pull down, neutrophil, blood, PMID 4062888
ITGB2 interacts with COPS5 (physical association). two hybrid, PMID 10766246
ITGB2 interacts with CYTH1 (physical association). competition binding, PMID 17321526; pull down, PMID 8706128; two hybrid, PMID 9765275; two hybrid, PMID 10835351; pull down, PMID 10835351
ITGB2 interacts with CYTH1 (physical association). two hybrid, PMID 8706128; anti bait coimmunoprecipitation, T cell, T-lymphocyte cell line, PMID 8706128
ITGB2 interacts with CYTH2 (physical association). two hybrid, PMID 8706128
ITGB2 interacts with FHL2 (physical association). two hybrid, PMID 10906324; affinity chromatography technology, PMID 10906324
ITGB2 interacts with GNB2L1 (physical association). two hybrid, PMID 9442085; affinity chromatography technology, PMID 9442085
ITGB2 interacts with ITGAM (physical association; ITGAM dna). anti bait coimmunoprecipitation, epithelial cell, embryonic kidney cell line, PMID 18209068; fluorescent resonance energy transfer, lymphocyte, chronic myeloid leukemia cell line, PMID 18644795
ITGB2 interacts with YWHAQ (physical association). anti bait coimmunoprecipitation, T cell, blood, PMID 16301335
ITGB2 physically interacts with DOK1 (physical interaction). pull down, PMID 12606711
ITGB2 physically interacts with Dab1 (physical interaction). pull down, PMID 12606711
ITGB2 physically interacts with GNB2L1 (physical interaction). pull down, PMID 9442085; two hybrid, PMID 9442085
ITGB2 physically interacts with ITGAX (physical interaction). x-ray crystallography, PMID 20033057; transmission electron microscopy, PMID 20679211
ITGB2 physically interacts with Tln1 (physical interaction). pull down, PMID 12606711
PLAUR interacts with ITGB2 (physical association). anti bait coimmunoprecipitation, epithelial cell, embryonic kidney cell line, PMID 18644795; affinity chromatography technology, PMID 10388537